ZG16B (zymogen granule protein 16 homolog B (rat))
Signalling relations curated in SPIKE. Organism: Homo sapiens.

Interacts with: UBQLN4 (Y2H) [PMID 16713569]